# DLG1
Type: protein
Organism: Homo sapiens
Identifier: Q12959
Protein name: MAGUK scaffold protein DLG1

Curated causal relations that act on it:
CDK2 (Cyclin-dependent kinase 2) up-regulates DLG1 by phosphorylation at Ser158 (FVSHSHIsPIKPTEA), Ser443 (FLGQTPAsPARYSPV).
  Evidence (PMID 19066288; Homo sapiens): We also show that dlg1 is phosphorylated by both cdk1 and cdk2 on ser158 and ser442. These phosphorylated sites together affect the nuclear localisation of the protein, and implicate the role of phosphorylation on ser158 and ser442 in its putative nuclear functions as a tumour suppressor. phosphorylation on ser158 and ser442 enhances nuclear expression of dlg1

EPB41 (Protein 4.1) up-regulates the activity of DLG1 by relocalization.
  Evidence (PMID 12807908; Canis lupus familiaris, MDCK cell): Together, our results demonstrate that in addition to the N-terminal targeting domain, the alternatively spliced I3 insertion plays a critical role in recruiting hDlg to the lateral membrane in epithelial cells via its interaction with protein 4.1R.

CAMK2A (Calcium/calmodulin-dependent protein kinase type II subunit alpha) down-regulates the activity of DLG1 by phosphorylation at Ser232 (ITLERGNsGLGFSIA).
  Evidence (PMID 12933808; Chlorocebus aethiops, COS-7 cell): Synapse-associated protein 97 (SAP97), a member of membrane-associated guanylate kinase protein family, has been implicated in the processes of targeting ionotropic glutamate receptors at postsynaptic sites.   We show here that SAP97 is directly associated with NR2A through its PDZ1 domain, and CaMKII-dependent phosphorylation of SAP97-Ser-232 disrupts NR2A interaction both in an in vitro pull-out assay and in transfected COS-7 cells. Moreover, expression of SAP97(S232D) mutant has effects similar to those observed upon constitutively activating CaMKII.

CDK1 (Cyclin-dependent kinase 1) acts, with unknown effect, on DLG1 by phosphorylation at Ser158 (FVSHSHIsPIKPTEA), Ser443 (FLGQTPAsPARYSPV).
  Evidence (PMID 19066288; Homo sapiens): We also show that dlg1 is phosphorylated by both cdk1 and cdk2 on ser158 and ser442. These phosphorylated sites together affect the nuclear localisation of the protein, and implicate the role of phosphorylation on ser158 and ser442 in its putative nuclear functions as a tumour suppressor.